Reaction: 15H-11,12-EETA + H2O <=> 11,12,15-THETA
KEGG reaction R07044

Equation:
15H-11,12-EETA + H2O <=> 11,12,15-THETA

Compounds:
- H2O (C00001, H2O)
- 15H-11,12-EETA (C14781, C20H32O4)
- 11,12,15-THETA (C14782, C20H34O5)

Substrate-product pairs:
- 15H-11,12-EETA / 11,12,15-THETA (RC01184)

Pathways:
- Arachidonic acid metabolism (map00590)
- Metabolic pathways (map01100)

Enzymes:
- unspecific monooxygenase (EC 1.14.14.1)

Orthologs:
- cytochrome P450 family 2 subfamily J (CYP2J, K07418): human CYP2J2

Comment:
- CYP2J2/5/9
